One subsystem of Imam2013 - Metabolic network in Rhodobacter sphaeroides (iRsp1140) (BioModels MODEL1304240000), a genome-scale metabolic model of Cereibacter sphaeroides: 7 reactions and 7 genes.

1. thiamine diphosphokinase
   ATP + Thiamine <-> AMP + Thiamindiphosphate  (cytosol)
   Genes: RSP_0363

2. putative deoxyribonucleotide triphosphate pyrophosphatase
   Thiamindiphosphate + H2O -> Thiaminmonophosphate + Orthophosphate + 2 H  (cytosol)
   Genes: RSP_1222

3. thiamine-phosphate pyrophosphorylase
   2-Methyl-4-amino-5-hydroxymethylpyrimidinediphosphate + 4-Methyl-5-(2-phosphoethyl)-thiazole + 2 H <-> Diphosphate + Thiaminmonophosphate  (cytosol)
   Genes: RSP_0648 or RSP_3828

4. Thiamin hydrolase
   Thiamine + H2O -> 4-Amino-5-hydroxymethyl-2-methylpyrimidine + 5-(2-Hydroxyethyl)-4-methylthiazole + H  (cytosol)
   Genes: RSP_3694

5. phosphomethylpyrimidine kinase
   ATP + 4-Amino-5-hydroxymethyl-2-methylpyrimidine <-> ADP + 4-Amino-2-methyl-5-phosphomethylpyrimidine + H  (cytosol)
   Genes: RSP_0647

6. phosphomethylpyrimidine kinase
   ATP + 4-Amino-2-methyl-5-phosphomethylpyrimidine <-> ADP + 2-Methyl-4-amino-5-hydroxymethylpyrimidinediphosphate  (cytosol)
   Genes: RSP_0647

7. putative hydoxyethylthiazole kinase
   ATP + 5-(2-Hydroxyethyl)-4-methylthiazole <-> ADP + 4-Methyl-5-(2-phosphoethyl)-thiazole + H  (cytosol)
   Genes: RSP_0649

Subsystem: Thiamine metabolism